Mir130b (MGI:MGI:3618716)
GO-CAM causal activity model. Organism: Mus musculus.

Annotated activities:
- Mir130b acts causally upstream of or within sensory perception of sound [expression pattern: PMID 23646144]
- Mir130b acts causally upstream of or within cellular response to leukemia inhibitory factor [expression pattern: PMID 20439489]